bGlucNAc-14-Man-R (cpd37032) in ModelSEED biochemistry

formula C17H28N2O12R3, charge 1; SMILES *[NH2+][C@H](C(*)=O)[C@H](*)O[C@H]1O[C@H](CO)[C@@H](O[C@@H]2O[C@H](CO)[C@@H](O)[C@H](O)[C@H]2NC(C)=O)[C@H](O)[C@@H]1O

Synonyms: a 3-O-[N-acetyl-beta-D-glucosaminyl-(1->4)-alpha-D-mannosyl)]-(Ser/Thr)-[protein]; a [protein]-3-O-[betaGlucNAc-(1->4)-alphaMan]-Ser/Thr

MetaCyc bGlucNAc-14-Man-R

Formed in:
- UDP-N-acetylglucosamine + O-D-MANNOSYL-PROTEIN <=> UDP + H+ + bGlucNAc-14-Man-R (rxn44611, EC 2.4.1.312)
Consumed in:
- UDP-GalNAc + bGlucNAc-14-Man-R <=> UDP + H+ (rxn43546, EC 2.4.1.313)